Reaction: Ca2+ + Alcohol dehydrogenase <-> Enzyme-Ca2+ complex (SABIO-RK)

Pseudomonas putida: alcohol dehydrogenase (cytochrome c) (EC 1.1.2.8), pedE (Q88JH5). Source: Functional Role of Lanthanides in Enzymatic Activity and Transcriptional Regulation of Pyrroloquinoline Quinone-Dependent Alcohol Dehydrogenases in Pseudomonas putida KT2440 (PMID 28655819).
  Alcohol dehydrogenase + Ca2+ => Enzyme-Ca2+ complex